Hypomagnesemia
KEGG disease H01210
Category: Inherited metabolic disorder

Hypomagnesemia (HOMG) is defined as a serum magnesium level less than 1.8 mg/dl. Hypomagnesemia may result from inadequate magnesium intake, increased gastrointestinal or renal losses, or redistribution from extracellular to intracellular space.

Genes
(HOMG1) TRPM6 (transient receptor potential cation channel subfamily M member 6)
(HOMG2) FXYD2 (FXYD domain containing ion transport regulator 2)
(HOMG3) CLDN16 (claudin 16)
(HOMG4) EGF (epidermal growth factor)
(HOMG5) CLDN19 (claudin 19)
(HOMG6/HOMGSMR1) CNNM2 (cyclin and CBS domain divalent metal cation transport mediator 2)
(HOMG7) RRAGD (Ras related GTP binding D)
(HOMGSMR2) ATP1A1 (ATPase Na+/K+ transporting subunit alpha 1)

Pathways
Mineral absorption (hsa04978)
mTOR signaling pathway (hsa04150)

Networks
mTOR signaling (nt06522)

Drugs
Magnesium sulfate

Subgroups
Hypomagnesemia, seizures, and mental retardation (HOMGSMR)

Classification
Human diseases in ICD-11 classification > 05 Endocrine, nutritional or metabolic diseases > Metabolic disorders > Disorders of metabolite absorption or transport > 5C64  Disorders of mineral absorption or transport
Pathway-based classification of diseases > Signal transduction > nt06522  mTOR signaling

Cross-references
ICD-11: 5C64.41
MeSH: C566593 C537152 C537153 C564024 C567127
OMIM: 602014 154020 248250 611718 248190 613882 616418 620152 618314

References
Assadi F. Hypomagnesemia: an evidence-based approach to clinical cases. Iran J Kidney Dis 4:13-9 (2010)
Lainez S et al. New TRPM6 missense mutations linked to hypomagnesemia with secondary hypocalcemia. Eur J Hum Genet 22:497-504 (2014) PMID:23942199 [HOMG1]
de Baaij JH et al. Recurrent FXYD2 p.Gly41Arg mutation in patients with isolated dominant hypomagnesaemia. Nephrol Dial Transplant 30:952-7 (2015) PMID:25765846 [HOMG2]
Godron A et al. Familial hypomagnesemia with hypercalciuria and nephrocalcinosis: phenotype-genotype correlation and outcome in 32 patients with CLDN16 or CLDN19 mutations. Clin J Am Soc Nephrol 7:801-9 (2012) PMID:22422540 [HOMG3_5]
Groenestege WM et al. Impaired basolateral sorting of pro-EGF causes isolated recessive renal hypomagnesemia. J Clin Invest 117:2260-7 (2007) PMID:17671655 [HOMG4]
Stuiver M et al. CNNM2, encoding a basolateral protein required for renal Mg2+ handling, is mutated in dominant hypomagnesemia. Am J Hum Genet 88:333-43 (2011) PMID:21397062 [HOMG6]
Arjona FJ et al. CNNM2 mutations cause impaired brain development and seizures in patients with hypomagnesemia. PLoS Genet 10:e1004267 (2014) PMID:24699222 [HOMGSMR1]
Schlingmann KP et al. mTOR-Activating Mutations in RRAGD Are Causative for Kidney Tubulopathy and Cardiomyopathy. J Am Soc Nephrol 32:2885-2899 (2021) PMID:34607910 [HOMG7]
Schlingmann KP et al. Germline De Novo Mutations in ATP1A1 Cause Renal Hypomagnesemia, Refractory Seizures, and Intellectual Disability. Am J Hum Genet 103:808-816 (2018) PMID:30388404 [HOMGSMR2]
